DNM1P35 (Homo sapiens): relations recorded in Comparative Toxicogenomics Database
Gene-to-gene relations here were derived automatically, often by joining two papers through a shared chemical. They need not mean that one gene acts on the other.

DNM1P35 controls expression of CIMAP1C [PMID 33656867].
DNM1P35 is affected by Arsenic [PMID 25304211]; hydroxyl [PMID 33656867]; ozone [PMID 33656867]; sodium arsenite [PMID 29301061]; triclosan [PMID 30510588].